OptFlux repository model iAbaylyiV4: Glyoxylate and dicarboxylate metabolism
Organism: Acinetobacter baylyi ADP1
1 reaction and 1 gene.
The model file names no subsystems; reactions are grouped by the subsystem or pathway that their identifiers have in BiGG, VMH, KEGG or MetaCyc, so a group may be only a fragment of its pathway.

1. hydroxypyruvate isomerase (RXN0-305)
   hydroxypyruvate ⇌ tartronate semialdehyde  (cytosol)
   Genes: ACIAD_RS13905 [ACIAD3075]